MNXR142067: reaction in the MetaNetX namespace

Reaction: 5a,11a-dehydrotetracycline + H2O = oxytetracycline
Mass and charge balanced.
Compounds:
- 5a,11a-dehydrotetracycline (MNXM2907; chebi:57522), C22H22N2O8, charge 0, SMILES C[NH+](C)[C@@H]1C([O-])=C(C(N)=O)C(=O)[C@@]2(O)C(=O)C3=C(C[C@@H]12)[C@](C)(O)C1=C(C3=O)C(O)=CC=C1
- H2O (WATER; mnx:WATER), H2O, charge 0, SMILES [H]O[H]
- oxytetracycline (MNXM741185; chebi:133011), C22H24N2O9, charge 0, SMILES C[NH+](C)[C@@H]1C([O-])=C(C(N)=O)C(=O)[C@@]2(O)C(O)=C3C(=O)C4=C(O)C=CC=C4[C@@](C)(O)[C@H]3[C@H](O)[C@@H]12

The same reaction in each source database:
- ModelSEED rxn03759: H2O + 12-Dehydrotetracycline = Oxytetracycline
- ModelSEED rxn06917: H2O + 12-Dehydrotetracycline = Oxytetracycline
